A KEGG ortholog group

[Pathways]
Salmonella infection (map05132)
Measles (map05162)

[Functional classification]
KEGG Orthology (KO) > Brite Hierarchies > Protein families: genetic information processing > Membrane trafficking
KEGG Orthology (KO) > Brite Hierarchies > Protein families: signaling and cellular processes > GTP-binding proteins
Membrane trafficking > Endosome - Golgi transport > Rab GTPases and associated proteins > Rab GTPases
GTP-binding proteins > Small (monomeric) G-proteins > Rab Family > Rab7/9 [OT]

Name of this ortholog: Ras-related protein Rab-9A
KEGG ortholog K07899
Symbol: RAB9A, RAB9

[Genes in model organisms]
Homo sapiens (human): RAB9A
Mus musculus (house mouse): Rab9
Drosophila melanogaster (fruit fly): Rab9
Rattus norvegicus (rat): Rab9a
Danio rerio (zebrafish): rab9a

[References]
Barbero P et al. Visualization of Rab9-mediated vesicle transport from endosomes to the trans-Golgi in living cells. J Cell Biol 156:511-8 (2002) doi:10.1083/jcb.200109030
Davies JP et al. Cloning and mapping of human Rab7 and Rab9 cDNA sequences and identification of a Rab9 pseudogene. Genomics 41:131-4 (1997) PMID:9126495
